Organism: Streptococcus thermophilus (strain ATCC BAA-491 / LMD-9)

Member: D-alanyl carrier protein, gene dltC (STER_0804), UniProt Q03L69
  Location: Cytoplasm
  Function: Carrier protein involved in the D-alanylation of lipoteichoic acid (LTA). The loading of thioester-linked D-alanine onto DltC is catalyzed by D-alanine--D-alanyl carrier protein ligase DltA. The DltC-carried D-alanyl group is further transferred to cell membrane phosphatidylglycerol (PG) by forming an ester bond, probably catalyzed by DltD. D-alanylation of LTA plays an important role in modulating the properties of the cell wall in Gram-positive bacteria, influencing the net charge of the cell wall.
  Evidence for the pathway: by sequence model

Pathway: lipoteichoic acid biosynthesis (cell wall biogenesis) in Streptococcus thermophilus (strain ATCC BAA-491 / LMD-9).
